Organism: Homo sapiens

Complexes listed under this subunit:
[this subunit], APEX1 [PDB; PDB:1cqg, PDB:1cqh]
[this subunit] x2, TXNIP x2 [PDB; PDB:4ll4, PDB:4ll1]
[this subunit] x2, TXNRD1 x2 [PDB; PDB:3qfa, PDB:3qfb]
HT_SC_Cluster189: [this subunit], HSPA9, TXN2, HACL1 [Compleat]
[this subunit] x3 [PDB; PDB:2hxk, PDB:3m9k, PDB:3e3e, PDB:3m9j, PDB:2ifq, PDB:4pol, PDB:4pok, PDB:4pom]

Subunit: TXN